RPL27: innate immunity interactions
Curated in InnateDB. Organism: Homo sapiens.

RNF2 interacts with RPL27 (physical association). anti bait coimmunoprecipitation, epithelial cell, prostate gland, PMID 24457600; affinity chromatography technology, PMID 24457600